(Z) phenylmethanethial S-oxide (cpd23447) in ModelSEED biochemistry

formula C7H6OS, charge 0, mass 139.0; SMILES O=S=Cc1ccccc1; InChIKey GVIKGYDBKSJYAM-UHFFFAOYSA-N

Synonyms: (Z)-phenylmethanethial S-oxide; PMTSO; lachrymatory sulfine

MetaCyc CPD-12490

Formed in:
- PMSA => 2 H+ + (Z) phenylmethanethial S-oxide (rxn21913)
- PMSA + NAD-P-OR-NOP <=> H+ + (Z) phenylmethanethial S-oxide + NADH-P-OR-NOP (rxn44109, EC 1.1.1.M1)